Phenylpropanoids metabolism pathway in stylo roots response to low P stress
Metabolic alterations provide insights into Stylosanthes roots responding to phosphorus deficiency. Jiajia Luo, et al. BMC Plant Biol. 2020;20:85. PMC7036231, F10

Phenylpropanoids metabolism pathway in stylo roots response to low P stress. The pathway was designed based on KEGG pathway database. The light red, blue, yellow and grey colors indicate up-regulated, down-regulated, no response and no identified metabolites in metabolome, respectively. The solid arrows show direct steps in the pathway, whereas dotted arrows represent indirect and speculated steps in the pathway
